# methionine transaminase
KEGG ortholog K21346
Symbol: BCAT4
EC: 2.6.1.88

Reactions catalysed:
L-Methionine + 2-Oxo acid <=> 4-Methylthio-2-oxobutanoic acid + L-Amino acid (R08618)

Pathways:
Glucosinolate biosynthesis (map00966)
Biosynthesis of secondary metabolites (map01110)
2-Oxocarboxylic acid metabolism (map01210)

Functional classification:
KEGG Orthology (KO) > Brite Hierarchies > Protein families: metabolism > Amino acid related enzymes
Enzymes > 2. Transferases > 2.6  Transferring nitrogenous groups > 2.6.1  Transaminases > 2.6.1.88  methionine transaminase
Amino acid related enzymes > Aminotransferase (transaminase) > Class IV

Genes in model organisms:
Arabidopsis thaliana (thale cress): BCAT4

Cross-references:
GO: 0010326

References:
Schuster J et al. Branched-chain aminotransferase4 is part of the chain elongation pathway in the biosynthesis of methionine-derived glucosinolates in Arabidopsis. Plant Cell 18:2664-79 (2006) doi:10.1105/tpc.105.039339
